Heme A biosynthesis in Brucella abortus (strain S19)

Class: Porphyrin-containing compound metabolism

Sub-pathway: heme A from heme O
Step 1 of 1: Heme A synthase, gene ctaA (BAbS19_I07550), UniProt B2S532, EC 1.17.99.9
  Fe(II)-heme o + 2 A + H2O => Fe(II)-heme a + 2 AH2 [RHEA:63388]
  Cofactors: heme b
  Location: Cell membrane; Multi-pass membrane protein
  Evidence for the pathway: by sequence model
